Possible Homo sapiens genes, matched automatically to the figure's text: PIM1, IL6R, EGFR, ZEB1, CDH1, BAD

Caption: A PIM1 signaling in Hepatocellular carcinoma. PIM1 enhances AKT-driven glycolysis by phosphorylating AKT at S473, leading to the activation of its downstream targets. This process generates energy and supports the growth and advancement of HCC in the hypoxic tumor microenvironment. PIM1 phosphorylates RBMY, resulting in its cytoplasmic accumulation and activation of oncogenic functions. Upon phosphorylation PIM1 collaborates with nuclear RBMY to facilitate the transcription of Snail1 and ZEB1, and with cytoplasmic RBMY to induce the nuclear translocation of Snail1. These dual pathways synergistically boost the transcription of ZEB1 and vimentin leading to EMT and metastasis. The interaction of PIM1 with RBMY causes a reciprocal stabilization and substantial translocation of RBMY from the nuclei to the mitochondria. This PIM1-RBMY interaction prompts a shift towards mitochondrial fission, resulting in elevated ATP and ROS production for mitochondrial movement, acting as a mechanism to drive tumor metastasis. B Molecular mechanisms of PIM1 regulation in pancreatic Cancer. Under hypoxic conditions the cis-acting AU-rich elements present within a 38-base pair region of the PIM1 mRNA 3’-untranslated region mediate a regulatory interaction with the mRNA stability factor HuR. HuR, primarily expressed in the nucleus of PDAC cells, relocates to the cytoplasm in response to hypoxic stress, resulting in the stabilization and overexpression of PIM1 protein leading to enhance cell survival, DNA repair and development of chemoresistance. IL-6 stimulation triggers autophosphorylation of JAK and subsequently activates STAT3 protein. Phosphorylated STAT3, upon binding to activated JAK proteins, forms dimers that then translocate to the nucleus to control the transcription of crucial genes responsible for cell proliferation and cell cycle advancement. Green circles show activating phosphorylation events. Green and red arrows represent activating and inactivating pathways, respectively
Paper: PIM1 kinase and its diverse substrate in solid tumors. Rituparna Choudhury, et al. Cell Commun Signal. 2024;22(NA). PMC11531143, F3
Pathway figure: PIM1 signaling in Hepatocellular carcinoma
